desmethylnaproxen
Homo sapiens, Comparative Toxicogenomics Database, MeSH C034451

Interactions in context:
- desmethylnaproxen promotes the reaction [[Hydrogen Peroxide co-treated with MPO protein co-treated with Glutathione] results in increased glutathionylation of 5,5-dimethyl-1-pyrroline-1-oxide] (PMID 28754375)
- desmethylnaproxen promotes the reaction [Hydrogen Peroxide results in increased activity of MPO protein] (PMID 28754375)
- [Hydrogen Peroxide results in increased activity of MPO protein] which results in increased oxidation of and results in increased susceptibility to desmethylnaproxen (PMID 28754375)

Effects on cell and tissue processes:
- desmethylnaproxen promotes the reaction [[Hydrogen Peroxide co-treated with MPO protein co-treated with Glutathione] results in increased glutathione derivative biosynthetic process] (PMID 28754375)
- [Hydrogen Peroxide results in increased susceptibility to desmethylnaproxen] which results in decreased positive regulation of ATP biosynthetic process, in HL-60 Cells (PMID 28754375)
- [desmethylnaproxen results in increased susceptibility to Hydrogen Peroxide] which results in increased positive regulation of cell death, in HL-60 Cells (PMID 28754375)
- desmethylnaproxen promotes the reaction [Hydrogen Peroxide results in increased positive regulation of peroxidase activity] (PMID 28754375)
